MNXR196461: [hydroxymethylglutaryl-CoA reductase (NADPH)] kinase

Reaction: an [HMG-CoA reductase]-O-phospho-L-serine (MNXM1562898) + H(+) (MNXM1) + ADP (MNXM40333) = an [HMG-CoA reductase] L-serine (MNXM1562899) + ATP (MNXM3)
Mass and charge balanced.
EC numbers: 2.7.11.31 ([hydroxymethylglutaryl-CoA reductase (NADPH)] kinase)

The same reaction in each source database:
- MetaCyc 2.7.1.109-RXN: ATP + an [HMG-CoA reductase] L-serine => ADP + an [HMG-CoA reductase]-O-phospho-L-serine + H+
